Organism: Saccharomyces cerevisiae S288C

Components:
1. manganese(2+) (CHEBI:29035), 2 copies
2. GLC7 (Serine/threonine-protein phosphatase PP1-2, UniProt P32598), 1 copy
3. BNI4 (Protein BNI4, UniProt P53858)

EC: 3.1.3.16
Evidence: physical interaction evidence used in manual assertion (ECO:0000353); intact:EBI-390357
References: PMID 20197406

Complex: BNI4-GLC7 phosphatase complex
Complex Portal accession: CPX-1230

Protein phosphatase complex which is important for the regulation of bud site emergence. The asymmetric localization of BNI4-GLC7 is essential for proper morphological development and correct deposition of the chitin ring as the complex recruits chitin synthase III to the cell cortex on the mother-side of the septin collar.

Gene Ontology: protein phosphatase type 1 complex (GO:0000164); cellular bud neck septin collar (GO:0032174); protein serine/threonine phosphatase activity (GO:0004722); chitin biosynthetic process (GO:0006031)